Organism: Homo sapiens
Source: CollecTRI
Content: signed transcription factor to target gene interactions collected from curated and text-mined resources

Activated targets (1):
- HMOX1 (heme oxygenase 1): ExTRI, GEREDB; PMID 20406991

Repressed targets (2):
- PGR (progesterone receptor): ExTRI, NTNU curated; PMID 21348942
- PTEN (phosphatase and tensin homolog): SIGNOR; PMID 31374292

Targets with no sign in the literature, counted as activated by default (16):
- BMP4 (bone morphogenetic protein 4): ExTRI; PMID 10942599
- CD55 (CD55 molecule (Cromer blood group)): ExTRI; PMID 20406991
- ME3 (malic enzyme 3): ExTRI; PMID 20406991, 20644511, 21604327
- PER2 (period circadian regulator 2): ExTRI; PMID 21960634
- CDKN1B (cyclin dependent kinase inhibitor 1B): ExTRI; PMID 23794145
- FGFR1 (fibroblast growth factor receptor 1): ExTRI; PMID 20406991, 20644511, 20851996, 21348942, 21604327
- SAP18 (Sin3A associated protein 18): ExTRI; PMID 10942599
- MARK1 (microtubule affinity regulating kinase 1): ExTRI; PMID 21604327
- AVP (arginine vasopressin): ExTRI; PMID 21348942
- TERT (telomerase reverse transcriptase): ExTRI; PMID 19762557
- CDKN1A (cyclin dependent kinase inhibitor 1A): ExTRI; PMID 23794145
- MIR212 (microRNA 212): ExTRI; PMID 23922798
- RBP2 (retinol binding protein 2): ExTRI; PMID 15949438
- CD24 (CD24 molecule): ExTRI; PMID 23922798
- HMGB1 (high mobility group box 1): ExTRI; PMID 10942599
- BGLAP (bone gamma-carboxyglutamate protein): ExTRI; PMID 21604327

Transcription factor: KDM5A (lysine demethylase 5A)
